Data on one enzyme class from the literature (BRENDA) (part 1 of 3)

Reaction and mechanism:
- ATP-dependent cleavage of peptide bonds with broad specificity. (model for a proteolytic cycle by HslVU protease, overview); Escherichia coli [Lee 2009]

Natural substrates and products:
- ClpQ and ClpY are two heat shock proteins; Escherichia coli [Lien 2009b]
- ClpYQ plays a minor role in stress survival and is required for growth at high temperature of 45°C; Staphylococcus aureus [Frees 2005]
- HslU hexamers recognize and unfold native protein substrates and then translocate the polypeptide into the degradation chamber of the HslV peptidase. The degradation appears to consist of discrete steps, which involve the interaction of different terminal sequence signals in the substrate with different receptor sites in the HslUV protease. Mutations in the unstructured N-terminal and C-terminal sequences of two model substrates alter HslUV recognition and degradation kinetics, including changes in Vmax. Blocking either terminus of the substrate interferes with HslUV degradation, with synergistic effects when both termini are obstructed; Escherichia coli [Sundar 2010]
- hslV and hslU are coregulated. It is possible that ATPase HslU and protease HslV are involved in an ATP/GTP-dependent protein metabolism; Escherichia coli [Chuang 1993]
- in vivo, ClpYQ targets SulA, RcsA, RpoH, and TraJ molecules, identification of the molecular determinants required for the binding of its natural protein substrates by yeast two-hybrid analysis. Domain I of ClpY contains the residues, amino acids 137-150 of loop 1 and 175-209 of loop 2, double loops in domain I of ClpY, that are responsible for recognition of its natural substrates, while domain C is necessary to engage ClpQ, overview; Escherichia coli [Lien 2009a]
- the GYVG motif of HslU is important in unfolding of natively folded proteins as well as in translocation of unfolded proteins for degradation by HslV in its inner chamber; Escherichia coli [Park 2005]
- the HslUV complex is an assembly of heat shock locus gene products U and V. The formation of the complete complex is essential for the proteasome to carry out its biochemical and physiological role in the parasite, namely to degrade specific target proteins in an ATP-dependent chaperone assisted manner; Plasmodium falciparum [Subramaniam 2009]
- Arc + H2O -> ? (N-terminal residues of Arc are important for HslUV degradation); Escherichia coli [Sundar 2010]
- DnaA204-protein + H2O -> ? (the degradation of the DnaA204 protein contributes to the temperature sensitivity of the dna204 strain); Escherichia coli [Slominska 2003]
- lambda CI repressor ext1-lambdacIN-RSEYE + H2O -> ?; Escherichia coli [Sundar 2010]
- puromycylpolypeptide + H2O -> ? (HslV and HslU interact and participate in the degradation of misfolded puromycylpolypeptides); Escherichia coli [Missiakas 1996]
- RcsA + H2O -> ? (specific substrate degradation, the enzyme is involved in regulation of RcsA, a capsule synthesis activator, the ClpYQ protease acts as a secondary protease in degrading the Lon protease substrate RscA); Escherichia coli [Kuo 2004]
- SulA + H2O -> ? (degradation); Escherichia coli [Lee 2009]
- SulA + H2O -> ? (hslVU in addition to Lon plays an important role in regulation of cell division through degradation of SulA); Escherichia coli [Seong 1999]
- SulA + H2O -> ? (product: the enzyme produces 58 peptides with various sizes, 3-31 residues); Escherichia coli [Nishii 2003]
- SulA + H2O -> ? (specific substrate degradation); Escherichia coli, Haemophilus influenzae [Park 2005, Kwon 2004, Kuo 2004]
- SulA + H2O -> ? (the double loops, i.e amino acids 137 to 150 and 175 to 209, in domain I of ClpY are necessary for initial recognition/tethering of natural substrates such as SulA, a cell division inhibitor protein); Escherichia coli [Hsieh 2011]
- TraJ + H2O -> ? (TraJ appears to be a substrate for HslVU throughout the growth cycle, but is protected or modified by a factor encoded by the F transfer region in the absence of stress. Activation of the Cpx regulon destabilizes the F plasmid transfer activator, TraJ, via the HslVU protease); Escherichia coli [Lau-Wong 2008]

Substrates and products:
- ATP-binding, but not its hydrolysis, is essential for assembly and proteolytic activity of HslVU; Escherichia coli [Yoo 1997b]
- ClpYQ is a two-component ATP-dependent protease in which ClpQ is the peptidase subunit and ClpY is the ATPase and the substrate-binding subunit. The ATP-dependent proteolysis is mediated by substrate recognition in the ClpYQ complex; Escherichia coli [Lien 2009a]
- HslV and HslU can function together as a novel ATP-dependent protease, the HslVU protease. Pure HslV is a weak peptidase degrading certain hydrophobic peptides. HslU dramatically stimulates peptide hydrolysis by HslV when ATP is present. With a 1:4 molar ratio of HslV to HslU, approximately a 200fold increase in peptide hydrolysis is observed. HslV stimulates the ATPase activity of HslU 2-4fold. CTP and dATP are slowly hydrolyzed by HslU and allow some peptide hydrolysis; Escherichia coli [Yoo 1996]
- HslVU is a bacterial ATP-dependent protease consisting of hexameric HslU ATPase and dodecameric HslV protease. HslV uses the N-terminal threonine as the active site residue. HslV has 12 active sites among the 14beta-subunits that can potentially contribute to proteolytic activity, but only 6 active sites are sufficient to support full catalytic activity. Substrate-mediated stabilization of the HslV-HslU interaction; Escherichia coli [Lee 2009]
- HslVU is an ATP-dependent protease consisting of two heat shock proteins, the HslU ATPase and HslV peptidase. In the reconstituted enzyme, HslU stimulates the proteolytic activity of HslV by one to two orders of magnitude, while HslV increases the rate of ATP hydrolysis by HslU several-fold. HslV alone can efficiently degrade certain unfolded proteins, such as unfolded lactalbumin and lysozyme prepared by complete reduction of disulfide bonds, but not their native forms. HslV alone cleaves a lactalbumin fragment sandwiched by two thioredoxin molecules, indicating that it can hydrolyze the internal peptide bonds of lactalbumin. Uncomplexed HslV is inactive under normal conditions, but can degrade unfolded proteins when the ATP level is low, as it is during carbon starvation; Escherichia coli [Lee 2007b]
- analysis of interaction of free and inhibited HslV with HslU showing moderate affinity, scheme of substrate-induced HslUV assemblage, overview; Escherichia coli [Azim 2005]
- degradation of proteins in an ATP-dependent and tag-specific manner. For degradation from the N-terminus, HslUV has the strongest unfolding ability of all the bacterial proteases (unfolding abilities of the 26S proteasome), whereas for degradation from the C-terminus, HslUV is one of the weaker unfoldases. HslUV unfolds proteins more effectively when degrading from the N- towards the C-terminus than in the opposite direction; Haemophilus influenzae, Escherichia coli [Koodathingal 2009]
- less than 1% of the activity with benzyloxycarbonyl-GGL-7-amido-4-methylcoumarin is observed with succinyl-AAF-7-amido-4-methylcoumarin and succinyl-LLVY-7-amido-4-methylcoumarin. No activity with benzoyl-RGFFL-4-methoxy-beta-naphthylamide, glutaryl-AAA-4-methoxy-beta-naphthylamide, benzyloxycarbonyl-LLE-4-methoxy-beta-naphthylamide, succinyl-FLF-beta-naphthylamide, succinyl-LY-7-amido-4-methylcoumarin, benzoyl-GP-7-amido-4-methylcoumarin, acetyl-YVAA-7-amido-4-methylcoumarin, tert-butyloxycarbonyl-LRR-7-amido-4-methylcoumarin, t-butyloxycarbonyl-FVR-7-amido-4-methylcoumarin, benzoyl-GGR-7-amido-4-methylcoumarin, benzoyl-Arg-7-amido-4-methylcoumarin; Escherichia coli [Rohrwild 1996]
- modeling of overall reaction by substrate binding and dissociation steps, and by a rate-limiting enzymatic step, which corresponds to substrate engagement, unfolding, or translocation; Escherichia coli [Sundar 2010]
- no hydrolysis of gamma-globulin, lysozyme and bovine serum albumin; Escherichia coli [Seol 1997]
- substrate binding, ATP-dependent protein degradation, and reaction mechanism, substrate engagement must occur after ATP-binding before HslUV unfolds the proteins, overview; Escherichia coli [Burton 2005]
- substrates are typically targeted to specific AAA+ proteases by peptide sequences. In the AAA+ HslUV protease, substrates are bound and unfolded by a ring hexamer of HslU, before translocation through an axial pore and into the HslV degradation chamber. The I domain plays an active role in coordinating substrate binding, ATP hydrolysis, and protein degradation by the HslUV proteolytic machine; Escherichia coli [Sundar 2012]
- the enzyme degrades only the SulA moiety of recombinant fusion proteins, the fused proteins, e.g. the green fluorescent protein, are not hydrolyzed; Haemophilus influenzae [Kwon 2004]
- alpha-casein + H2O -> ?; Escherichia coli [Park 2013]
- alpha-casein + H2O -> ? (degradation); Escherichia coli [Lee 2009]
- alpha-casein + H2O -> ? (interaction via HslV intact active site); Escherichia coli [Azim 2005]
- alpha-casein + H2O -> ? (the structural features of the GYVG motif increase degrading activity); Escherichia coli [Park 2005]
- Arc + H2O -> ?; Escherichia coli [Park 2013]
- Arc + H2O -> ? (degradation); Escherichia coli [Lee 2009]
- Arc + H2O -> ? (repressor protein, specific degradation, especially at heat shock temperatures, recognition of sequences near the N-terminus of Arc and strong binding requiring Mg2+ and ATP for degradation); Escherichia coli [Burton 2005]
- Arc mutant I137A + H2O -> ? (monomeric mutant, degradation); Escherichia coli [Lee 2009]
- Arc repressor + H2O -> ? (interaction of Arc substrates with HslU variants bearing mutations in the GYVG pore loop or the I domain, overview. N-terminal residues of Arc initially interact with the GYVG loop in the axial pore of HslU, while other portions of Arc contact disordered I-domain loops, residues 175-209, that project into the substrate-binding funnel above the pore); Escherichia coli [Sundar 2012]
- Arc-MYL-st11 + H2O -> ? (recombinant Arc fusion protein); Escherichia coli [Burton 2005]
- Arc-MYL-st11 plus + H2O -> ? (recombinant Arc fusion protein); Escherichia coli [Burton 2005]
- Arc-st11-ssrA + H2O -> ? (Arc variants with a C-terminal ssrA tag (Arc-ssrA), the st11 and ssrA tags (Arc-st11-ssrA)); Escherichia coli [Sundar 2010]
- Arc-st11-ssrA + H2O -> ? (wild-type HslU binds this fluorescent substrate with an average affinity, whereas the Y91A mutant variant shows no detectable binding. Tyr91 side chain plays an important role in allowing HslU to bind Arc-st11-ssrA); Escherichia coli [Sundar 2012]
- Arc-st11-ssrADD + H2O -> ? (Arc variants with a C-terminal ssrA tag (Arc-ssrA), the st11 tag and a mutant ssrA tag in which the terminal AA sequence is replaced by DD); Escherichia coli [Sundar 2010]
- Arc/I37A + H2O -> ?; Escherichia coli [Park 2013]
- Arc1-53-st11-titin-ssrA + H2O -> ? (recombinant truncated Arc fusion protein); Escherichia coli [Burton 2005]
- ATP + H2O -> ADP + phosphate; Escherichia coli [Park 2005]
- barnase-DHFR fusion proteins + H2O -> ?; Haemophilus influenzae, Escherichia coli [Koodathingal 2009]
- benzyloxycarbonyl-EVNL-7-amido-4-methylcoumarin + H2O -> benzyloxycarbonyl-EVNL + 7-amino-4-methylcoumarin; Leishmania major [Kebe 2019]
- benzyloxycarbonyl-GGL-7-amido-4-methylcoumarin + H2O -> benzyloxycarbonyl-GGL + 7-amino-4-methylcoumarin; Escherichia coli, Haemophilus influenzae, Leishmania major [Yoo 1997a, Yoo 1997b, Huang 1997, Seong 2002, Rohrwild 1996, Song 2000, Seol 1997, Ramachandran 2002, Kwon 2003, Kebe 2019]
- benzyloxycarbonyl-GGL-7-amido-4-methylcoumarin + H2O -> benzyloxycarbonyl-GGL + 7-amino-4-methylcoumarin (HslV alone cleaves to a much lesser extent than in presence of HslU); Escherichia coli [Yoo 1996]
- benzyloxycarbonyl-Gly-Gly-Leu-7-amido-4-methylcoumarin + H2O -> ?; Escherichia coli [Yakamavich 2008]
- benzyloxycarbonyl-Gly-Gly-Leu-7-amido-4-methylcoumarin + H2O -> ? (the N-terminal Thr active sites of HslV are involved in the communication between HslV and HslU in addition to its role in the catalysis of peptide bond cleavage); Escherichia coli [Park 2008]
- carbobenzoxy-Gly-Gly-Leu-7-amido-4-methyl coumarin + H2O -> carbobenzoxy-Gly-Gly-Leu + 7-amino-4-methyl coumarin (the HslV peptidase alone shows a very weak peptidase activity towards carbobenzoxy-Gly-Gly-Leu-7-amido-4-methyl coumarin, but its activity increases 1-2 orders of magnitude when it binds to HslU in the presence of ATP); Escherichia coli [Rashid 2012]
- carbobenzoxy-Gly-Gly-Leu-7-amido-4-methylcoumarin + H2O -> carbobenzoxy-Gly-Gly-Leu + 7-amino-4-methylcoumarin; Escherichia coli [Park 2013]
- carbobenzoxy-Gly-Gly-Leu-7-amido-4-methylcoumarin + H2O -> carbobenzoxy-Gly-Gly-Leu + 7-amino-4-methylcoumarin (The HslV peptidase alone shows a very weak peptidase activity towards carbobenzoxy-Gly-Gly-Leu-7-amido-4-methyl coumarin, but its activity increases 1-2 orders of magnitude when it binds to HslU in the presence of ATP); Haemophilus influenzae [Rashid 2012]
- carboxymethylated lactalbumin + H2O -> ?; Escherichia coli [Seol 1997]
- casein + H2O -> ?; Escherichia coli, Haemophilus influenzae [Huang 1997, Seong 2002, Song 2000, Kessel 1996, Seol 1997, Ramachandran 2002]
- fusion protein of SulA and maltose-binding protein + H2O -> ?; Escherichia coli [Seong 1999]
- gt1 + H2O -> ? (substrate of HslU); Escherichia coli [Burton 2005]
- Insulin B-chain + H2O -> ?; Escherichia coli [Seol 1997]
- Insulin B-chain + H2O -> ? (HslVU degrades insulin B-chain even more rapidly in the presence of ATPgammaS than with ATP); Escherichia coli [Yoo 1997b]
- lambda cI repressor mutant ext1-lambdacIN-ISVTL + H2O -> ? (a variant in which the C-terminal sequence is changed from RSEYE to ISVTL, to give ext1-lambdacIN-ISVTL, that HslUV degrades faster than the parental protein, ext1-lambdacIN-RSEYE, by 2fold increase in Vmax); Escherichia coli [Sundar 2010]
- MBP-SulA + H2O -> ?; Escherichia coli [Park 2013]
- N-carbobenzoxy-Gly-Gly-Leu-7-amido-4-methylcoumarin + H2O -> N-carbobenzoxy-Gly-Gly-Leu + 7-amino-4-methylcoumarin; Haemophilus influenzae [Shi 2014]
- N-carbobenzyloxy-Gly-Gly-Leu-7-amido-4-methylcoumarin + H2O -> N-carbobenzyloxy-Gly-Gly-Leu + 7-amino-4-methylcoumarin; Escherichia coli [Park 2005, Azim 2005]
- RcsA + H2O -> ? (positive regulator of capsule transcription, RcsA); Escherichia coli [Lee 2003]
- RcsA + H2O -> ? (specific substrate degradation, the enzyme is involved in regulation of RcsA, a capsule synthesis activator); Escherichia coli [Kuo 2004]
- RpoH + H2O -> ? (RpoH is a heat shock sigma transcription factor); Escherichia coli [Lee 2003]
- succinyl-LLVY-7-amido-4-methylcoumarin + H2O -> succinyl-LLVY + 7-amino-4-methylcoumarin; Escherichia coli, Leishmania major [Yoo 1996, Kebe 2019]
- SulA + H2O -> ?; Escherichia coli [Seong 2002, Seong 1999, Song 2000]
- SulA + H2O -> ? (a cell division inhibitor protein. Degradation of MBP-SulA by ClpY and ClpY mutants Y408A and T87I in the presence of ClpQ); Escherichia coli [Hsieh 2011]
- SulA + H2O -> ? (as MBP-SulA fusion protein); Escherichia coli [Sundar 2012]
- SulA + H2O -> ? (cell division inhibitor SulA, the internal region of SulA is necessary for interactions with ClpY, the N-terminal amino acid residues of SulA are not necessary); Escherichia coli [Lee 2003]
- SulA + H2O -> ? (recombinant substrate, produced as maltose-binding fusion protein and cleaved by factorXa); Escherichia coli [Lee 2009]
- SulA + H2O -> ? (specific substrate degradation, activities with SulA mutant protein substrates F10A, I37V, and P8L); Haemophilus influenzae [Kwon 2004]
- SulA + H2O -> ? (specific substrate degradation, the substrate is a cell division inhibitor); Escherichia coli [Kuo 2004]
- SulA + H2O -> ? (the central and the C-terminal regions are preferentially cleaved. Major cleavage sites: Ala80-Ser81, Ala150-Ser151, Leu54-Gln55, Ile163-His164, Leu67-Thr68, Leu49-Leu50, Leu65-Trp66. No cleavage in absence of ATP; product: the enzyme produces 58 peptides with various sizes, 3-31 residues); Escherichia coli [Nishii 2003]
- SulA mutant F10A + H2O -> ?; Haemophilus influenzae [Kwon 2004]
- SulA mutant I37V + H2O -> ?; Haemophilus influenzae [Kwon 2004]
- SulA mutant P8L + H2O -> ?; Haemophilus influenzae [Kwon 2004]
- SulA-maltose binding protein-fusion protein + H2O -> ? (recombinant substrate, formation of a ternary complex of HslV-HslU-substrate during reaction, molecular interaction study, interaction via HslU, not HslV); Escherichia coli [Azim 2005]
- SulA-maltose binding protein-fusion protein + H2O -> ? (recombinant substrate, specific substrate degradation requires the flexibility provided by glycine residues and aromatic ring structures of the first 91 amino acids); Escherichia coli [Park 2005]
- TraJ + H2O -> ?; Escherichia coli [Lau-Wong 2008]
- unfolded lactalbumin + H2O -> ? (HslV alone can efficiently degrade certain unfolded proteins, such as unfolded lactalbumin and lysozyme prepared by complete reduction of disulfide bonds, but not their native forms. HslV alone cleaves a lactalbumin fragment sandwiched by two thioredoxin molecules, indicating that it can hydrolyze the internal peptide bonds of lactalbumin. Uncomplexed HslV is inactive under normal conditions, but can degrade unfolded proteins when the ATP level is low, as it is during carbon starvation); Escherichia coli [Lee 2007a]
- unfolded lysozyme + H2O -> ? (HslV alone can efficiently degrade certain unfolded proteins, such as unfolded lactalbumin and lysozyme prepared by complete reduction of disulfide bonds, but not their native forms. HslV alone cleaved a lactalbumin fragment sandwiched by two thioredoxin molecules, indicating that it can hydrolyze the internal peptide bonds of lactalbumin. Uncomplexed HslV is inactive under normal conditions, but can degrade unfolded proteins when the ATP level is low, as it is during carbon starvation); Escherichia coli [Lee 2007a]

Enzyme: EC 3.4.25.2: HslU-HslV peptidase.
Protein:
- Escherichia coli, Haemophilus influenzae, Shigella flexneri, Shigella flexneri 2457T / ATCC 700930, Bacillus subtilis, Thermotoga maritima, Plasmodium falciparum, Trypanosoma cruzi Dcm28, Trypanosoma cruzi Y, Leishmania donovani, Leishmania donovani 1SR, Trypanosoma brucei, Shewanella oneidensis [Yoo 1996, Yoo 1997b, Bochtler 2001, Bogyo 1997, Huang 1997, Lee 2003, Seong 2002, Nishii 2003, Rohrwild 1996, Slominska 2003, Seong 1999, Wang 2001a, Wang 2001b, Missiakas 1996, Rohrwild 1997, Kessel 1996, Seol 1997, Ramachandran 2002, Kwon 2003, Wei 2003, Wang 2005, Park 2005, Kwon 2004, Burton 2005, Azim 2005]
- further papers [Lee 2007a, Lau-Wong 2008, Azim 2007, Rho 2008, Park 2008, Koodathingal 2009, Subramaniam 2009, Yakamavich 2008, Lee 2007b, Lien 2009a, Lee 2009, Barboza 2012, Hsieh 2011, Sundar 2010, Sundar 2012, Rashid 2012, Chrobak 2012, Ambro 2012, Shi 2014, Honore 2019]
- gene clpQY or hslVU; Escherichia coli [Lien 2009b]
- genes clpQ and clpY of the clpQ+ clpY+ operon; Escherichia coli [Kuo 2004]
- serovar Canicola A0A0N7ELI3 and A0A0N9ELN0 A0A0N7ELI3 i.e. subunit HslV, A0A0N9ELN0 i.e. subunit HslU; Leptospira interrogans [Dong 2017]
- strain Berenice 62; Trypanosoma cruzi Be-62 [Barboza 2012]
- strain Berenice 62; strain Berenice 78; Trypanosoma cruzi [Barboza 2012]
- strain Berenice 78; Trypanosoma cruzi Be-78 [Barboza 2012]
- wild-type strain 8325-4, and mutant clpP-defective strain SaDELTAclpP; Staphylococcus aureus [Frees 2005]
- hslU (P0A6H5), hslV (P0A7B8) (P0A6H5 i.e. subunit HslU, P0A7B8 i.e. subunit HslV); Escherichia coli [Baytshtok 2017, Baytshtok 2016]
- hslU (Q8FBC0); Escherichia coli [Song 2000]
- hslU (Q92TA7), hslV (Q92TA9) (Q92TA7 i.e. subunit HslU, Q92TA9 i.e. subunit HslV); Sinorhizobium meliloti [Ogden 2019]
- hslV (P0A7B8); Escherichia coli [Plunkett 1993, Bochtler 1997, Bochtler 2000, Chuang 1993, Yoo 1997a, Park 2013, Ambro 2012]
- hslV (P0A7B9); Escherichia coli [Welch 2002]
- hslV (P0A7C0); Escherichia coli [Perna 2001, Hayashi 2001]
- hslV (P0A7C1) (serotype 2a); Shigella flexneri, Shigella flexneri 301 [Jin 2002]
- hslV (P43772); Haemophilus influenzae [Rashid 2012]
- HslV (Q383Q5), HslU1 (Q57VB1), HslU2 (Q382V8) (proteolytic and regulatory subunits); Trypanosoma brucei, Trypanosoma brucei 427 MiTat1.2 [Mbang-Benet 2014]
- LINJ_15_0090 (A4HWA6) (subunit HslU1); Leishmania major [Kebe 2019]
- LMJF_36_3990 (Q4Q116), HSLU (Q4QI03) (proteolytic and regulatory subunits); Leishmania major, Leishmania major Friedlin [Mbang-Benet 2014]

References:
[Welch 2002] Welch, R.A.; Burland, V.; Plunkett, G.III; Redford, P.; Roesch, P.; Rasko, D.; Buckles, E.L.; Liou, S.R.; Boutin, A.; Hackett, J.; Stroud, D.; Mayhew, G.F.; Rose, D.J.; Zhou, S.; Schwartz, D.C.; Perna, N.T.; Mobley, H.L.T.; Donnenberg, M.S.; Blattner, F.R. Extensive mosaic structure revealed by the complete genome sequence of uropathogenic Escherichia coli (2002), Proc. Natl. Acad. Sci. USA, 99, 17020-17024.
[Jin 2002] Jin, Q.; Yuan, Z.; Xu, J.; Wang, Y.; et al. Genome sequence of Shigella flexneri 2a: insights into pathogenicity through comparison with genomes of Escherichia coli K12 and O157 (2002), Nucleic Acids Res., 30, 4432-4441.
[Plunkett 1993] Plunkett, G.3rd; Burland, V.; Daniels, D.L.; Blattner, F.R. Analysis of the Escherichia coli genome. III. DNA sequence of the region from 87.2 to 89.2 minutes (1993), Nucleic Acids Res., 21, 3391-3398.
[Perna 2001] Perna, N.T.; Plunkett, G.; Burland, V.; Mau, B.; Glasner, J.D.; et al. Genome sequence of enterohaemorrhagic Escherichia coli O157:H7 (2001), Nature, 409, 529-533.
[Hayashi 2001] Hayashi, T.; Makino, K.; Ohnishi, M.; Kurokawa, K.; Ishii, K.; et al. Complete genome sequence of enterohemorrhagic Escherichia coli O157:H7 and genomic comparison with a laboratory strain K-12 (2001), DNA Res., 8, 11-22.
[Bochtler 1997] Bochtler, M.; Ditzel, L.; Groll, M.; Huber, R. Crystal structure of heat shock locus V (HslV) from Escherichia coli (1997), Proc. Natl. Acad. Sci. USA, 94, 6070-6074.
[Bochtler 2000] Bochtler, M.; Hartmann, C.; Song, H.K.; Bourenkov, G.P.; Bartunik, H.D.; Huber R. The structures of HslU and the ATP-dependent protease HslU-HslV (2000), Nature, 403, 800-805.
[Chuang 1993] Chuang, S.E.; Burland, V.; Plunkett, G.III; Daniels, D.L.; Blattner, F.R. Sequence analysis of four new heat-shock genes constituting the hslTS/ibpAB and hslVU operons in Escherichia coli (1993), Gene, 134, 1-6.
[Yoo 1997a] Yoo, S.J.; Shim, Y.K.; Seong, I.S.; Seol, J.H.; Kang, M.S.; Chung, C.H. Mutagenesis of two N-terminal Thr and five Ser residues in HslV, the proteolytic component of the ATP-dependent HslVU protease (1997), FEBS Lett., 412, 57-60.
[Yoo 1996] Yoo, S.J.; Seol, J.H.; Shin, D.H.; Rohrwild, M.; Kang, M.S.; Tanaka, K.; Goldberg, A.L.; Chung, C.H. Purification and characterization of the heat shock proteins HslV and HslU that form a new ATP-dependent protease in Escherichia coli (1996), J. Biol. Chem., 271, 14035-14040.
[Yoo 1997b] Yoo, S.J.; Seol, J.H.; Seong, I.S.; Kang, M.S.; Chung, C.H. ATP binding, but not its hydrolysis, is required for assembly and proteolytic activity of the HslVU protease in Escherichia coli (1997), Biochem. Biophys. Res. Commun., 238, 581-585.
[Bochtler 2001] Bochtler, M.; Song, H.K.; Hartmann, C.; Ramachandran, R.; Huber, R. The quaternary arrangement of HslU and HslV in a cocrystal: a response to Wang, Yale (2001), J. Struct. Biol., 135, 281-293.
[Bogyo 1997] Bogyo, M.; McMaster, J.S.; Gaczynska, M.; Tortorella, D.; Goldberg, A.L.; Ploegh, H. Covalent modification of the active site threonine of proteasomal beta subunits and the Escherichia coli homolog HslV by a new class of inhibitors (1997), Proc. Natl. Acad. Sci. USA, 94, 6629-6634.
[Huang 1997] Huang, H.; Goldberg, A.L. Proteolytic activity of the ATP-dependent protease HslVU can be uncoupled from ATP hydrolysis (1997), J. Biol. Chem., 272, 21364-21372.
[Lee 2003] Lee, Y.Y.; Chang, C.F.; Kuo, C.L.; Chen, M.C.; Yu, C.H.; Lin, P.I.; Wu, W.F. Subunit oligomerization and substrate recognition of the Escherichia coli ClpYQ (HslUV) protease implicated by in vivo protein-protein interactions in the yeast two-hybrid system (2003), J. Bacteriol., 185, 2393-2401.
[Seong 2002] Seong, I.S.; Kang, M.S.; Choi, M.K.; Lee, J.W.; Koh, O.J.; Wang, J.; Eom, S.H.; Chung, C.H. The C-terminal tails of HslU ATPase act as a molecular switch for activation of HslV peptidase (2002), J. Biol. Chem., 277, 25976-25982.
[Nishii 2003] Nishii, W.; Takahashi, K. Determination of the cleavage sites in SulA, a cell division inhibitor, by the ATP-dependent HslVU protease from Escherichia coli (2003), FEBS Lett., 553, 351-354.
[Rohrwild 1996] Rohrwild, M.; Coux, O.; Huang, H.C.; Moerschell, R.P.; Yoo, S.J.; Seol, J.H.; Chung, C.H.; Goldberg, A.L. HslV-HslU: A novel ATP-dependent protease complex in Escherichia coli related to the eukaryotic proteasome (1996), Proc. Natl. Acad. Sci. USA, 93, 5808-5813.
[Slominska 2003] Slominska, M.; Wahl, A.; Wegrzyn, G.; Skarstad, K. Degradation of mutant initiator protein DnaA204 by proteases ClpP, ClpQ and Lon is prevented when DNA is SeqA-free (2003), Biochem. J., 370, 867-871.
[Seong 1999] Seong, I.S.; Oh, J.Y.; Yoo, S.J.; Seol, J.H.; Chung, C.H. ATP-dependent degradation of SulA, a cell division inhibitor, by the HslVU protease in Escherichia coli (1999), FEBS Lett., 456, 211-214.
[Song 2000] Song, H.K.; Hartmann, C.; Ramachandran, R.; Bochtler, M.; Behrendt, R.; Moroder, L.; Huber, R. Mutational studies on HslU and its docking mode with HslV (2000), Proc. Natl. Acad. Sci. USA, 97, 14103-14108.
[Wang 2001a] Wang, J. A corrected quaternary arrangement of the peptidase HslV and atpase HslU in a cocrystal structure (2001), J. Struct. Biol., 134, 15-24.
[Wang 2001b] Wang, J.; Song, J.J.; Franklin, M.C.; Kamtekar, S.; Im, Y.J.; Rho, S.H.; Seong, I.S.; Lee, C.S.; Chung, C.H.; Eom, S.H. Crystal structures of the HslVU peptidase-ATPase complex reveal an ATP-dependent proteolysis mechanism (2001), Structure, 9, 177-184.
[Missiakas 1996] Missiakas, D.; Schwager, F.; Betton, J.M.; Georgopoulos, C.; Raina, S. Identification and characterization of HsIV HsIU (ClpQ ClpY) proteins involved in overall proteolysis of misfolded proteins in Escherichia coli (1996), EMBO J., 15, 6899-6909.
[Rohrwild 1997] Rohrwild, M.; Pfeifer, G.; Santarius, U.; Muller, S.A.; Huang, H.C.; Engel, A.; Baumeister, W.; Goldberg, A.L. The ATP-dependent HslVU protease from Escherichia coli is a four-ring structure resembling the proteasome (1997), Nat. Struct. Biol., 4, 133-139.
[Kessel 1996] Kessel, M.; Wu, W.; Gottesman, S.; Kocsis, E.; Steven, A.C.; Maurizi, M.R. Six-fold rotational symmetry of ClpQ, the E. coli homolog of the 20S proteasome, and its ATP-dependent activator, ClpY (1996), FEBS Lett., 398, 274-278.
[Seol 1997] Seol, J.H.; Yoo, S.J.; Shin, D.H.; Shim, Y.K.; Kang, M.S.; Goldberg, A.L.; Chung, C.H. The heat-shock protein HslVU from Escherichia coli is a protein-activated ATPase as well as an ATP-dependent proteinase (1997), Eur. J. Biochem., 247, 1143-1150.
[Ramachandran 2002] Ramachandran, R.; Hartmann, C.; Song, H.K.; Huber, R.; Bochtler, M. Functional interactions of HslV (ClpQ) with the ATPase HslU (ClpY) (2002), Proc. Natl. Acad. Sci. USA, 99, 7396-7401.
[Kwon 2003] Kwon, A.R.; Kessler, B.M.; Overkleeft, H.S.; McKay, D.B. Structure and reactivity of an asymmetric complex between HslV and I-domain deleted HslU, a prokaryotic homolog of the eukaryotic proteasome (2003), J. Mol. Biol., 330, 185-195.
[Wei 2003] Wei, J.; Goldberg, M.B.; Burland, V.; et al. Complete genome sequence and comparative genomics of Shigella flexneri serotype 2a strain 2457T (2003), Infect. Immun., 71, 2775-2786.
[Wang 2005] Wang, J.; Rho, S.H.; Park, H.H.; Eom, S.H. Correction of X-ray intensities from an HslV-HslU co-crystal containing lattice-translocation defects (2005), Acta Crystallogr. Sect. D, 61, 932-941.
[Frees 2005] Frees, D.; Thomsen, L.E.; Ingmer, H. Staphylococcus aureus ClpYQ plays a minor role in stress survival (2005), Arch. Microbiol., 183, 286-291.
[Park 2005] Park, E.; Rho, Y.M.; Koh, O.J.; Ahn, S.W.; Seong, I.S.; Song, J.J.; Bang, O.; Seol, J.H.; Wang, J.; Eom, S.H.; Chung, C.H. Role of the GYVG pore motif of HslU ATPase in protein unfolding and translocation for degradation by HslV peptidase (2005), J. Biol. Chem., 280, 22892-22898.
[Kwon 2004] Kwon, A.R.; Trame, C.B.; McKay, D.B. Kinetics of protein substrate degradation by HslUV (2004), J. Struct. Biol., 146, 141-147.
[Kuo 2004] Kuo, M.S.; Chen, K.P.; Wu, W.F. Regulation of RcsA by the ClpYQ (HslUV) protease in Escherichia coli (2004), Microbiology, 150, 437-446.
[Burton 2005] Burton, R.E.; Baker, T.A.; Sauer, R.T. Nucleotide-dependent substrate recognition by the AAA+ HslUV protease (2005), Nat. Struct. Mol. Biol., 12, 245-251.
[Azim 2005] Azim, M.K.; Goehring, W.; Song, H.K.; Ramachandran, R.; Bochtler, M.; Goettig, P. Characterization of the HslU chaperone affinity for HslV protease. [Erratum to document cited in CA143:073777] (2005), Protein Sci., 14, 2484.
[Lee 2007a] Lee, J.W.; Park, E.; Bang, O.; Eom, S.H.; Cheong, G.W.; Chung, C.H.; Seol, J.H. Nucleotide triphosphates inhibit the degradation of unfolded proteins by HslV peptidase (2007), Mol. Cell, 23, 252-257.
[Lau-Wong 2008] Lau-Wong, I.C.; Locke, T.; Ellison, M.J.; Raivio, T.L.; Frost, L.S. HslVU protease (2008), Mol. Microbiol., 67, 516-527.
[Azim 2007] Azim, M.K.; Noor, S. Characterization of protomer interfaces in HslV protease, the bacterial homologue of 20S proteasome (2007), Protein J., 26, 213-219.
[Rho 2008] Rho, S.; Park, H.H.; Kang, G.B.; Im, Y.J.; Kang, M.S.; Lim, B.K.; Seong, I.S.; Seol, J.; Chung, C.H.; Wang, J.; Eom, S.H. Crystal structure of Bacillus subtilis CodW, a noncanonical HslV-like peptidase with an impaired catalytic apparatus (2008), Proteins Struct. Funct. Bioinform., 71, 1020-1026.
[Park 2008] Park, E.; Lee, J.W.; Eom, S.H.; Seol, J.H.; Chung, C.H. Binding of MG132 or deletion of the Thr active sites in HslV subunits increases the affinity of HslV protease for HslU ATPase and makes this interaction nucleotide-independent (2008), J. Biol. Chem., 283, 33258-33266.
[Koodathingal 2009] Koodathingal, P.; Jaffe, N.E.; Kraut, D.A.; Prakash, S.; Fishbain, S.; Herman, C.; Matouschek, A. ATP-dependent proteases differ substantially in their ability to unfold globular proteins. (2009), J. Biol. Chem., 284, 18674-18684.
[Subramaniam 2009] Subramaniam, S.; Mohmmed, A.; Gupta, D. Molecular modeling studies of the interaction between Plasmodium falciparum HslU and HslV subunits. (2009), J. Biomol. Struct. Dyn., 26, 473-479.
[Yakamavich 2008] Yakamavich, J.A.; Baker, T.A.; Sauer, R.T. Asymmetric nucleotide transactions of the HslUV protease (2008), J. Mol. Biol., 380, 946-957.
[Lee 2007b] Lee, J.W.; Park, E.; Bang, O.; Eom, S.H.; Cheong, G.W.; Chung, C.H.; Seol, J.H. Nucleotide triphosphates inhibit the degradation of unfolded proteins by HslV peptidase (2007), Mol. Cells, 23, 252-257.
[Lien 2009a] Lien, H.Y.; Shy, R.S.; Peng, S.S.; Wu, Y.L.; Weng, Y.T.; Chen, H.H.; Su, P.C.; Ng, W.F.; Chen, Y.C.; Chang, P.Y.; Wu, W.F. Characterization of the Escherichia coli ClpY (HslU) substrate recognition site in the ClpYQ (HslUV) protease using the yeast two-hybrid system (2009), J. Bacteriol., 191, 4218-4231.
[Lee 2009] Lee, J.W.; Park, E.; Jeong, M.S.; Jeon, Y.J.; Eom, S.H.; Seol, J.H.; Chung, C.H. HslVU ATP-dependent protease utilizes maximally six among twelve threonine active sites during proteolysis (2009), J. Biol. Chem., 284, 33475-33484.
[Lien 2009b] Lien, H.Y.; Yu, C.H.; Liou, C.M.; Wu, W.F. Regulation of clpQY (hslVU) gene expression in Escherichia coli (2009), Open Microbiol. J., 3, 29-39.
[Barboza 2012] Barboza, N.R.; Cardoso, J.; de Paula Lima, C.V.; Soares, M.J.; Gradia, D.F.; Hangai, N.S.; Bahia, M.T.; Lana, M.; Krieger, M.A.; Sa, R.G. Expression profile and subcellular localization of HslV, the proteasome related protease from Trypanosoma cruzi (2012), Exp. Parasitol., 130, 171-177.
[Hsieh 2011] Hsieh, F.C.; Chen, C.T.; Weng, Y.T.; Peng, S.S.; Chen, Y.C.; Huang, L.Y.; Hu, H.T.; Wu, Y.L.; Lin, N.C.; Wu, W.F. Stepwise activity of ClpY (HslU) mutants in the processive degradation of Escherichia coli ClpYQ (HslUV) protease substrates (2011), J. Bacteriol., 193, 5465-5476.
[Sundar 2010] Sundar, S.; McGinness, K.E.; Baker, T.A.; Sauer, R.T. Multiple sequence signals direct recognition and degradation of protein substrates by the AAA+ protease HslUV (2010), J. Mol. Biol., 403, 420-429.
[Sundar 2012] Sundar, S.; Baker, T.A.; Sauer, R.T. The I domain of the AAA+ HslUV protease coordinates substrate binding, ATP hydrolysis, and protein degradation (2012), Protein Sci., 21, 188-198.
[Mbang-Benet 2014] Mbang-Benet, D.E.; Sterkers, Y.; Morelle, C.; Kebe, N.M.; Crobu, L.; Portales, P.; Coux, O.; Hernandez, J.F.; Meghamla, S.; Pages, M.; Bastien, P. The bacterial-like HslVU protease complex subunits are involved in the control of different cell cycle events in trypanosomatids (2014), Acta Trop., 131, 22-31.
[Rashid 2012] Rashid, Y.; Kamran Azim, M.; Saify, Z.S.; Khan, K.M.; Khan, R. Small molecule activators of proteasome-related HslV peptidase (2012), Bioorg. Med. Chem. Lett., 22, 6089-6094.
[Chrobak 2012] Chrobak, M.; Foerster, S.; Meisel, S.; Pfefferkorn, R.; Foerster, F.; Clos, J. Leishmania donovani HslV does not interact stably with HslU proteins (2012), Int. J. Parasitol., 42, 329-339.
[Park 2013] Park, E.; Lee, J.W.; Yoo, H.M.; Ha, B.H.; An, J.Y.; Jeon, Y.J.; Seol, J.H.; Eom, S.H.; Chung, C.H. Structural alteration in the pore motif of the bacterial 20S proteasome homolog HslV leads to uncontrolled protein degradation (2013), J. Mol. Biol., 425, 2940-2954.
[Ambro 2012] Ambro, L.; Pevala, V.; Bauer, J.; Kutejova, E. The influence of ATP-dependent proteases on a variety of nucleoid-associated processes (2012), J. Struct. Biol., 179, 181-192.
[Shi 2014] Shi, L.; Kay, L.E. Tracing an allosteric pathway regulating the activity of the HslV protease (2014), Proc. Natl. Acad. Sci. USA, 111, 2140-2145.
[Dong 2017] Dong, S.; Hu, W.; Ge, Y.; Ojcius, D.; Lin, X.; Yan, J. A leptospiral AAA+ chaperone-Ntn peptidase complex, HslUV, contributes to the intracellular survival of Leptospira interrogans in hosts and the transmission of leptospirosis (2017), Emerg. Microbes Infect., 6, e105 .
[Kebe 2019] Kebe, N.M.; Samanta, K.; Singh, P.; Lai-Kee-Him, J.; Apicella, V.; Payrot, N.; Lauraire, N.; Legrand, B.; Lisowski, V.; Mbang-Benet, D.E.; Pages, M.; Bastien, P.; Kajava, A.V.; Bron, P.; Hernandez, J.F.; Coux, O. The HslV protease from Leishmania major and its activation by C-terminal HslU peptides (2019), Int. J. Mol. Sci., 20, 1021 .
[Ogden 2019] Ogden, A.; McAleer, J.; Kahn, M. Characterization of the Sinorhizobium meliloti HslUV and ClpXP protease systems in free-living and symbiotic states (2019), J. Bacteriol., 201, e00498 .
[Baytshtok 2017] Baytshtok, V.; Chen, J.; Glynn, S.E.; Nager, A.R.; Grant, R.A.; Baker, T.A.; Sauer, R.T. Covalently linked HslU hexamers support a probabilistic mechanism that links ATP hydrolysis to protein unfolding and translocation (2017), J. Biol. Chem., 292, 5695-5704 .
[Honore 2019] Honore, F.A.; Maillot, N.J.; Mejean, V.; Genest, O. Interplay between the Hsp90 chaperone and the HslVU protease to regulate the level of an essential protein in Shewanella oneidensis (2019), mBio, 10, e00269 .
[Baytshtok 2016] Baytshtok, V.; Fei, X.; Grant, R.A.; Baker, T.A.; Sauer, R.T. A structurally dynamic region of the HslU intermediate domain controls protein degradation and ATP hydrolysis (2016), Structure, 24, 1766-1777 .